Pathway figure: Bacterial suppressors of silencing interfere with miRNA-mediated host defense
Paper: Bacterial pathogens encode suppressors of RNA-mediated silencing. Rebecca A Mosher, et al. Genome Biol. 2008;9(10):237-237. PMC2760867, F2
Automatic matches of the figure's words to Homo sapiens gene names (unchecked): SERPINB6, ADM, YME1L1, MEG8, ERVK-9, ERVK-11, ERVK-19

Caption: Bacterial suppressors of silencing interfere with miRNA-mediated host defense. Bacterial infection is initially perceived by the plant cell through PAMPs, as in the recognition of flagellin by the plant receptor FLS2 illustrated here. This triggers a signaling cascade that activates transcription of primary-microRNAs (pri-miRNAs) from the plant genome, which are then processed into mature miRNAs (red line). miRNA is bound by the protein Argonaute1 (light blue) and the miRNA-Argonaute1 complex silences specific mRNAs, enhancing resistance to the pathogen (PTI). The pathogen injects numerous effector proteins (orange shapes) into the host cell in an attempt to reprogram the cell to become susceptible to the pathogen. Voinnet and colleagues [] recently identified some of these effector proteins as bacterial suppressors of silencing (BSRs), which inhibit the miRNA pathway at multiple stages to inhibit host defense.
